CRAMP1 (Homo sapiens): relations recorded in Comparative Toxicogenomics Database
Gene-to-gene relations here were derived automatically, often by joining two papers through a shared chemical. They need not mean that one gene acts on the other.

CRAMP1 has its state changed by AQP7 [PMID 11972053, 32406909]; AQP9 [PMID 11972053, 19341753, 32406909]; AS3MT [PMID 28537708, 32406909]; CTSL [PMID 23968587, 32406909]; GSTO1 [PMID 16930657, 32406909]; PNP [PMID 12928150, 19248796, 32406909]; SLCO1B1 [PMID 16479312, 32406909].
CRAMP1 is affected by 2-methylcholine [PMID 21179406]; 2-palmitoylglycerol [PMID 37199045]; CGP 52608 [PMID 28238834]; FR900359 [PMID 37730182]; N(alpha)-methyl-L-tryptophan [PMID 31054353]; acrolein [PMID 32845096]; acrylamide [PMID 32763439]; aflatoxin B1 [PMID 27153756]; antimycin A [PMID 33512557]; arsenite(3-) [PMID 23974009, 32406909]; benzo[a]pyrene diol epoxide I [PMID 19150397]; bisphenol A [PMID 29275510, 31601247, 32145629, 32156529]; butanal [PMID 26079696]; caffeine [PMID 35688186]; cisplatin [PMID 27594783]; cyclosporin A [PMID 20106945, 25562108]; deguelin [PMID 33512557]; dicrotophos [PMID 28302478]; doxorubicin [PMID 29803840]; fulvestrant [PMID 31601247]; methyl methanesulfonate [PMID 23649840]; ozone [PMID 32845096]; pentanal [PMID 26079696]; rotenone [PMID 33512557]; tebufenpyrad [PMID 33512557].
CRAMP1 is affected by valproic acid [PMID 25979313, 28001369].
CRAMP1 is in a complex with G3BP1; RORA.